EC 3.1.21.10: crossover junction endodeoxyribonuclease (BRENDA) (part 2 of 4)
Variants in Saccharomyces cerevisiae: D414A/D415A (mutations introduce a diagnostic NheI restriction site) [Ehmsen 2008]; E193A/E195A (catalytically inactive) [Blanco 2010]; construction of mms4DELTA and yen1DELTA deletion mutants, and of the double mutant mms4DELTA/yen1DELTA showing high sensitivity to DNA damage and a specific reduction in crossover events. Genetic interactions of mms4DELTA and yen1DELTA, overview [Agmon 2011]
Subunits in Saccharomyces cerevisiae: heterodimer [Osman 2007, Ehmsen 2008, Mukherjee 2014]
Molecular weight in Saccharomyces cerevisiae: 73600 Da (predicted molecular weight for His10-FLAG-Mus81, verified by PAGE) [Ehmsen 2008]; 106400 Da (predicted molecular weight for GST-Mms4, verified by PAGE) [Ehmsen 2008]
pH optimum in Saccharomyces cerevisiae: 7.5 (nuclease assay) [Ehmsen 2008]
Temperature optimum in Saccharomyces cerevisiae: 30 °C (nuclease assay) [Ehmsen 2008]; 35 °C (assay at) [Ashton 2011]
Storage in Saccharomyces cerevisiae: -20°C, 0.6 ml enzyme solution were diluted with 0.6 ml glycerol [Symington 1985]
Cloning in Saccharomyces cerevisiae: cloning of MUS81 and MMS4 into GAL1/10 divergent promotor, 2 micro-based overexpression vector, based on pJN58 [Ehmsen 2008]; expressed in Saccharomyces cerevisiae strain W303 [BRENDA reference 694344]; YEN1 coding sequence amplified from BY4741 genomic DNA and cloned into pDONR221. Further subcloning of the wild-type or mutant into pYES-DEST52 or pAG416GPD-ccdB-HA to generate pYES-DEST52-YEN1-V5-6xHis, pAG416GPD-YEN1-3xHA or pAG416GPDYEN1E193A/E195A-3xHA. Coding sequence of Yen1-V5-6xHis amplified from pYES-DEST52-YEN1-V5-6xHis and subcloned into the BamHI and HindIII sites of p416ADH to generate p416ADH-YEN1-V5-6xHis [Blanco 2010]
Purification in Saccharomyces cerevisiae: 500-1000fold [Symington 1985]; highly purified in bacteria, partially purified from the cognate host [Heyer 2004]; produced in Escherichia coli [Osman 2007]; overexpressed GST-Mms4/His10-Flag-Mus81 is purified by sequential affinity chromatography from Saccharomyces cerevisiae cells [Ehmsen 2008]
Names used in Saccharomyces cerevisiae: CCE1 [Fogg 2000]; resolving enzyme CCE1 [Fogg 2000]; Mus81-Eme1 [Heyer 2004, Cromie 2006]; crossover junction endodeoxyribonuclease [Cromie 2006, Osman 2007]; Holliday junction resolvase [Cromie 2006, BRENDA reference 694344, Agmon 2011, Rass 2013, Matos 2014, Mukherjee 2014]; HJ resolvase [Osman 2007, Ashton 2011, Matos 2014]; Mus81 [Osman 2007, Rass 2013]; Mus81-Eme1/Mms4 [Osman 2007]; Mus81-Mms4 endonuclease [Ehmsen 2008]; Mus81-Mms4/Eme1 endonuclease [Ehmsen 2008]; Yen1 [BRENDA reference 694344, Blanco 2010, Ashton 2011, Agmon 2011, Rass 2013, Matos 2014]; Mus81Mms4 [Blanco 2010]; Mus81-Mms4 [Ashton 2011, Mukherjee 2014]; Slx1 [Ashton 2011]; Slx2 [Ashton 2011]; Slx3 [Ashton 2011]; Slx4 [Ashton 2011]; Mus81/Mms4 complex [Agmon 2011]; HJ-resolving nuclease [Rass 2013]; Eme1 [Mukherjee 2014]; Holliday junction resolvase Yen1 [Oelmezer 2016]

Protein in Saccharolobus solfataricus: studied in [Kvaratskhelia 2000a, Middleton 2003, Parker 2005, Middleton 2004, BRENDA reference 682597]; hje (Q97YX6) (P2) [Kvaratskhelia 2001]; hjc (Q7LXU0) [Kvaratskhelia 2000b]
Natural substrates and products in Saccharolobus solfataricus: DNA + H2O -> hydrolyzed DNA (holliday structure) [Kvaratskhelia 2000a]
Substrates and products in Saccharolobus solfataricus: DNA + H2O -> hydrolyzed DNA (introduces paired nicks into opposing continous strands of a stacked X-junction, independent of local sequence, cleaves an Y-junction in the presence of a bulge in one strand so that stacking of the junction becomes possible) [Kvaratskhelia 2000a]; Holliday junction 3 in DNA + H2O -> ? [Kvaratskhelia 2000a]; DNA + H2O -> hydrolyzed DNA (synthetic mobile four way junction Jbm5 as a substrate. The Hjc activity cleaves all four strands of the junction, three nucleotides 3' of the point of strand exchange. Sulfolobus solfataricus has two Holliday junction resolving enzymes with different specificity: the cellular Hjc enzyme, and in addition the Hjr enzyme (probably of viral origin)) [Kvaratskhelia 2001]; DNA + H2O -> ? (a fixed junction with heterologous arms and a defined point of strand exchange. Holliday junction resolving enzyme Hjccleaves all four strands of the junction, three nucleotides 3' of the point of the strand exchange. Holliday junction resolving enzyme Hje cleaves only two strands, two nucleotides 3' of the junction centre. Hje is specific for strands that adopt a continous conformation in the stacked form of the junction) [Kvaratskhelia 2001]; DNA junction 1 + H2O -> ? (DNA junction 1 substrate assembled from strands b50, h50,r50,x50, r55, b1-27, b28-50) [Parker 2005]; DNA + H2O -> ? (Holliday structure, junction Jbm5, catalytic site of Hje close to the N-terminus of strand betaB and a bend in betaC) [Middleton 2004]; Holliday junction in DNA + H2O -> ? (Sulfolobus has two distinct junction resolving enzymes, Hjc and Hje, with differing substrate specificities. The Hje and Hjc activities display pronounced differences in their patterns of cleavage of the junction, and no nucleotide positions are cleaved by both enzymes. Whilst Hje introduces multiple nicks in each arm of the mobile junction Jbm5, Hjc cuts each arm at only a single site. Hje introduces paired nicks on only the continuous h and x strands of the fixed junction J3, two nucleotides 3' of the point of strand exchange. In contrast, recombinant Hjc cleaves all four strands of the junction, with cleavage three nucleotides 3' of the junction centre) [Kvaratskhelia 2000b]
Metals and ions in Saccharolobus solfataricus: Mg2+ (optimum: 15-30 mM MgCl2, 10% of maximal activity in 4 mM MgCl2) [Kvaratskhelia 2000a]; Mg2+ (initiation of reaction with 15 mM MgCl2 at 65°C) [Parker 2005]; Mg2+ (strongly dependent on the presence of magnesium, with 15 mM Mg2+ ions optimal. Strong influence of magnesium ion concentrations on protein-junction complex stability. A dramatic shift in binding affinity is observed, with apparent dissociation constants for binding in the presence of 1.5, 2.5, 5 and 15 mM magnesium ions of 76 nM, 530 nM, 1100 nM and 1700 nM, respectively) [Kvaratskhelia 2000b]
KM in Saccharolobus solfataricus: 0.000066 mM for DNA junction 1 (at 15 mM MgCl2, 65°C, pH 7) [Parker 2005]; 0.000073 mM for DNA junction 1 (at 5 mM MgCl2, 65°C, pH 7) [Parker 2005]
kcat in Saccharolobus solfataricus: 0.00014 s-1 for Holliday junction 3 in DNA (at 50°C) [Kvaratskhelia 2000a]; 0.02 s-1 for Holliday junction 3 in DNA (prediction: at 80°C) [Kvaratskhelia 2000a]; 0.0065 s-1 for DNA junction 1 (at 30°C, steady-state approximation under maximal velocity conditions at 15 mM MgCl2) [Parker 2005]; 0.05 s-1 for DNA junction 1 (at 65°C, pH 7, converting 6% of the substrate into product) [Parker 2005]
Function in Saccharolobus solfataricus: physiological function (the enzyme is involved in the pathway for homologous recombination of the cellular genome, which includes the RadA protein for strand exchange, and the Hjc protein for junction resolution) [Kvaratskhelia 2001]
Variants in Saccharolobus solfataricus: S30A (serine 30 on a flexible loop is catalytically essential, mutants show a decrease in catalytic rate of 3-4 orders of magnitude) [Middleton 2004]; S30C (serine 30 on a flexible loop is catalytically essential, mutants show a decrease in catalytic rate of 3-4 orders of magnitude) [Middleton 2004]; S30T (has a slightly higher activity than mutants S30A and S30C but is still severely compromised) [Middleton 2004]
Subunits in Saccharolobus solfataricus: dimer (crystallographic 2fold rotation axis, Se-targeted SAD methods, dimeric in solution and in crystal) [Middleton 2004]; x * 16010, calculated from sequence [Kvaratskhelia 2000b]
Molecular weight in Saccharolobus solfataricus: 16010 Da (x * 16010, calculated from sequence) [Kvaratskhelia 2000b]
pH optimum in Saccharolobus solfataricus: 7.5 (assay at) [Kvaratskhelia 2001]; 7.5 [Kvaratskhelia 2000b]
Temperature optimum in Saccharolobus solfataricus: 60 °C (assay at) [Kvaratskhelia 2001, Kvaratskhelia 2000b]; 30 °C (steady-state approximation at 0.30 min-1 under maximal velocity conditions at 15 mM MgCl2) [Parker 2005]
Temperature range in Saccharolobus solfataricus: 45-65 °C (no multiple turnover catalysis at lower temperatures measurable due to the sensitivity of the assay) [Parker 2005]
Crystal structure in Saccharolobus solfataricus: hanging-drop method, 2.4 A resolution [Middleton 2003]; hanging-drop method at 20°C [Middleton 2004]; crystal structure of Sulfolobus Hjc, determined by using multiple-wavelength anomalous dispersion, to a resolution of 2.15 A [BRENDA reference 682597]
Cloning in Saccharolobus solfataricus: HJE gene cloned from genomic DNA into the pET19b Escherichia coli expression vector and the recombinant protein is expressed at high levels [Middleton 2003]; expression in Escherichia coli using vector pET19b-Hje with a native N-terminal [Parker 2005]; expression in Escherichia coli [Kvaratskhelia 2000b]
Purification in Saccharolobus solfataricus: partial purification [Kvaratskhelia 2000a]; partial [Kvaratskhelia 2001, Kvaratskhelia 2000b]; purified to homogeneity [Parker 2005]
Names used in Saccharolobus solfataricus: Hje endonuclease [Kvaratskhelia 2000a, Parker 2005]; Hjc [Kvaratskhelia 2001, BRENDA reference 682597]; Hjc protein [Kvaratskhelia 2001, Kvaratskhelia 2000b]; Hje [Kvaratskhelia 2001, Parker 2005, Middleton 2004]; Holliday junction resolving enzyme [Kvaratskhelia 2001]; Holliday junction resolving enzyme Hjc [Kvaratskhelia 2001]; Holliday junction resolving enzyme Hje [Kvaratskhelia 2001]; endonuclease Hje [Parker 2005]; Holliday junction endonuclease [Middleton 2004]; Holliday junction-resolving enzyme [BRENDA reference 682597]

Protein in Pyrococcus furiosus: hjc (E7FHX4) [Kvaratskhelia 2001]; studied in [Komori 2000a, Nishino 2001a, Komori 2000b, Nishino 2001b]
Substrates and products in Pyrococcus furiosus: DNA + H2O -> hydrolyzed DNA (synthetic mobile four way junction Jbm5 as a substrate. The Hjc activity cleaves all four strands of the junction, three nucleotides 3' of the point of strand exchange. Pyrococcus has two Holliday junction resolving enzymes with different specificity: the cellular Hjc enzyme, and in addition the Hjr enzyme (probably of viral origin)) [Kvaratskhelia 2001]; DNA + H2O -> hydrolyzed DNA (synthetic mobile four way junction Jbm5 as a substrate. The Hjr enzyme cleaves all four arms of the junction significantly. Cleavage occurs one nucleotide 3' of the point of strand exchange. The organisms has two Holliday junction resolving enzymes with different specificity: the cellular Hjc enzyme, and in addition the Hjr enzyme (probably of viral origin)) [Kvaratskhelia 2001]; DNA + H2O -> ? (a fixed junction with heterologous arms and a defined point of strand exchange. Holliday junction resolving enzyme Hjc cleaves all four strands of the junction, three nucleotides 3' of the point of the strand exchange. Holliday junction resolving enzyme Hjr cleaves all four arms of the junction. Significant cleavage occurs one nucleotide 3' of the point of strand exchange) [Kvaratskhelia 2001]; DNA + H2O -> ? (Holliday junction cleavage using 4Jh and Z28) [Nishino 2001a]; DNA + H2O -> ? (the enzyme efficiently cleaves four-way junctions and less efficiently three-way junctions. The cleaved strand is rejoined by ligation, which means that cleavage occurs at the symmetrically related sites of the two strands, to leave 5'-phosphate and 3'-hydroxyl termini) [Komori 2000b]
Metals and ions in Pyrococcus furiosus: KCl (optimal concentration in reaction buffer: 200 mM) [Komori 2000b]; MgCl2 (required, optimal concentration: 5-10 mM) [Komori 2000b]; MnCl2 (can substitute for MgCl2, less efficient) [Komori 2000b]
Function in Pyrococcus furiosus: physiological function (the enzyme is involved in the pathway for homologous recombination of the cellular genome, which includesthe RadA protein for strand exchange, and the Hjc protein for junction resolution) [Kvaratskhelia 2001]
Variants in Pyrococcus furiosus: D33A (no cleavage of Holliday junction) [Komori 2000a]; E110A (mutant enzyme is as active as the wild-type enzyme) [Komori 2000a]; E11A (mutant enzyme is as active as the wild-type enzyme) [Komori 2000a]; E46A (no cleavage of Holliday junction) [Komori 2000a]; E9A (no cleavage of Holliday junction) [Komori 2000a]; F21A (mutant enzyme is as active as the wild-type enzyme) [Komori 2000a]; F68A (no cleavage of Holliday junction) [Komori 2000a]; F72A (no cleavage of Holliday junction. Mutant enzyme exists as monomer more frequently in solution than as dimer) [Komori 2000a]; F89A (mutant enzyme is as active as the wild-type enzyme) [Komori 2000a]; K48A (no cleavage of Holliday junction. Mutant enzyme exists as monomer more frequently in solution than as dimer) [Komori 2000a]; K81A (no cleavage of Holliday junction) [Komori 2000a]; R10A (no cleavage of Holliday junction) [Komori 2000a]; R25A (no cleavage of Holliday junction) [Komori 2000a]; Y56A (some decrease in activity) [Komori 2000a]; D33A (mutant enzyme retains proper binding ablity to the Holliday junction) [Nishino 2001a]; DELTA1-5 (mutation causes a considerable decrease in Hjc-Holliday junction complex formation and cleavage activity) [Nishino 2001a]; K30A/K31A (mutant enzyme retains proper binding ability to the Holliday junction, little or almost no cleavage activity) [Nishino 2001a]; K51A/K52A (mutant enzyme retains proper binding ability to the Holliday junction, weak cleavage activity) [Nishino 2001a]; R3A/K4A (mutation reduces the activity by 20fold as compared with the wild-type enzyme. The binding to the Holliday junction is substantially lowered) [Nishino 2001a]
Subunits in Pyrococcus furiosus: dimer (2 * 14300, wild-type enzyme, SDS-PAGE) [Komori 2000a]
Molecular weight in Pyrococcus furiosus: 14300 Da (2 * 14300, wild-type enzyme, SDS-PAGE) [Komori 2000a]
pH optimum in Pyrococcus furiosus: 7.5 (assay at) [Kvaratskhelia 2001]; 8-10 [Komori 2000b]
Temperature optimum in Pyrococcus furiosus: 60 °C (assay at) [Kvaratskhelia 2001]; 70-75 °C [Komori 2000b]
Crystal structure in Pyrococcus furiosus: selenomethionine-containing enzyme crystallized by microbatch method with a silicone oil overlay, hexagonal form of the enzyme [Nishino 2001a]; microbatch method with a silicone oil overlay, crystal structure at 2.0 A resolution [Nishino 2001b]
Cloning in Pyrococcus furiosus: expression of mutant enzymes in Escherichia coli [Nishino 2001a]
Purification in Pyrococcus furiosus: partial [Kvaratskhelia 2001]
Names used in Pyrococcus furiosus: Hjc [Kvaratskhelia 2001, Nishino 2001b]; Hjc protein [Kvaratskhelia 2001]; Hjr [Kvaratskhelia 2001]; Hjr protein [Kvaratskhelia 2001]; Holliday junction resolving enzyme [Kvaratskhelia 2001]; Holliday junction resolving enzyme Hjc [Kvaratskhelia 2001]; Holliday junction resolving enzyme Hjr [Kvaratskhelia 2001]; holliday junction resolvase hjc [Komori 2000a, Nishino 2001a]; hjc holliday junction resolvase [Komori 2000b]

Protein in Schizosaccharomyces pombe: studied in [White 1997a, White 1998, Ceschini 2001, Sigala 2003, Smith 2003, Cromie 2006, Osman 2007]; fission yeast [White 1997b]
Natural substrates and products in Schizosaccharomyces pombe: DNA + H2O -> hydrolyzed DNA (holliday structure) [White 1997a, White 1998, White 1997b]; DNA + H2O -> ? (the enzyme is required for mtDNA transmission and affects mtDNA content) [Sigala 2003]; DNA + H2O -> hydrolyzed DNA (the enzyme is required for meiotic crossing over but not for gene conversion) [Smith 2003]
Substrates and products in Schizosaccharomyces pombe: DNA + H2O -> hydrolyzed DNA (cleaves at the recognition sequence 5'-CT, preference for the point of strand exchange of fixed junctions) [White 1997a]; DNA + H2O -> hydrolyzed DNA (nicks favorably the continous strand at the point of strand exchange) [White 1998]; DNA + H2O -> hydrolyzed DNA (binds to the X-junction in two specific complexes I and II, unfolds the stacked X-structure, cleaves at a subset of 5'-CT and 5'-TT sequences) [White 1998]; DNA junction 1 unconstrained + H2O -> ? [White 1998]; DNA junction J1T1 + H2O -> ? [White 1998]; DNA junction J1T2 + H2O -> ? [White 1998]; DNA + H2O -> hydrolyzed DNA [White 1997b]; DNA + H2O -> ? (resolves the synthetic four-way junction X12) [Sigala 2003]
kcat in Schizosaccharomyces pombe: 0.000006 s-1 for DNA junction 1 unconstrained (E226N, 480fold reduced turnover rate) [White 1998]; 0.00034 s-1 for DNA junction J1T2 [White 1998]; 0.001 s-1 for DNA junction J1T1 [White 1998]; 0.0029 s-1 for DNA junction 1 unconstrained [White 1998]
Localisation in Schizosaccharomyces pombe: mitochondrion [White 1997b, Ceschini 2001]; mitochondria (wild type enzyme and truncated enzyme forms DELTA1-35 and DELTA1-35/CDELTA15) [Sigala 2003]
Post-translational modification in Schizosaccharomyces pombe: cleavage activity of Mus81 is strictly regulated, part of this regulation occurs through post-translational modifications of Mus81 [Osman 2007]
Variants in Schizosaccharomyces pombe: E226N (inactive mutant of YDC2) [White 1998]; DELTA1-35 (mutant enzyme is not able to resolve the synthetic four-way junction X12) [Sigala 2003]; DELTA1-35/CDELTA15 (mutant enzyme is not able to resolve the synthetic four-way junction X12) [Sigala 2003]; cells that lack Holliday junction resolvase Ydc2 show a significant depletion of mtDNA content. Truncated mutants lacking the SAP motif alone or the whole triple-helix domain are not functional in yeast mitochondria [Sigala 2003]
Subunits in Schizosaccharomyces pombe: dimer (2 * 30000, binds to the holliday junction as a dimer) [White 1997a]; dimer (exists as a monomer-dimer equilibrium in solution) [White 1997a]; dimer (up to 2 dimers can bind to an X-junction) [White 1998]; heterodimer [Osman 2007]
Molecular weight in Schizosaccharomyces pombe: 30000 Da [White 1997a]
Thermal stability in Schizosaccharomyces pombe: 95 °C (for 2 min followed by transfer on ice, inactivation) [White 1997a]
Cloning in Schizosaccharomyces pombe: construction of a MBP-YDC2 fusion protein [White 1997a]; YDC2 [White 1998]
Purification in Schizosaccharomyces pombe: purification of recombinant fusion protein MBP-YDC2 [White 1997a]; about 95% pure [White 1998]; YDC2 [White 1998, White 1997b]; affinity-purified [Osman 2007]
Names used in Schizosaccharomyces pombe: Holliday junction resolvase Ydc2 [Ceschini 2001, Sigala 2003]; Mus81.Eme1 Holliday junction resolvase [Smith 2003]; crossover junction endodeoxyribonuclease [Cromie 2006, Osman 2007]; Holliday junction resolvase [Cromie 2006]; Mus81-Eme1 [Cromie 2006]; HJ resolvase [Osman 2007]; Mus81 [Osman 2007]; Mus81-Eme1/Mms4 [Osman 2007]

Protein in Bacillus subtilis: studied in [Carrasco 2005, Canas 2011]; recU (P39792) [McGregor 2005, Canas 2008, Suzuki 2014]
Natural substrates and products in Bacillus subtilis: RecU has two activities: in concert with RuvAB, it catalyzes the resolution of Holliday junctions, and, alone, it modulates RecA activities. RecU does not modulate RecA when it is bound to the Holliday junction [Canas 2011]; DNA + H2O -> hydrolyzed DNA [Suzuki 2014]
Substrates and products in Bacillus subtilis: DNA + H2O -> ? (Holliday structure, RecU stimulates RecA binding to ssDNA and RecA-catalyzed D-loop formation but inhibits RecA-mediated three-strand exchange reaction and ssDNA-dependent dATP or rATP hydrolysis) [Carrasco 2005]; DNA + H2O -> ? (Holliday structure, RecU acts by making two simultaneous cuts in the phosphodiester backbone via its two active sites) [McGregor 2005]; Holliday junction in DNA + H2O -> ? [Canas 2008]; RecU interacts with RecA and inhibits its single-stranded DNA-dependent dATP hydrolysis [Canas 2008]
Metals and ions in Bacillus subtilis: Mg2+ (Asp88 and Glu101 essential for cation binding) [McGregor 2005]; Mn2+ [McGregor 2005]; Mg2+ (required) [Canas 2011]; Mg2+ (the enzyme requires high concentrations of Mg2+ (10-15 mM) for activity) [Suzuki 2014]
Function in Bacillus subtilis: physiological function (the RecU protein has two activities: to recognize, distort, and cleave four-stranded recombination intermediates and to modulate RecA activities. The RuvB interaction and the catalytic residues are located in the cap region of dimeric RecU, while the stalk region is essential not only for RecA modulation but also for Holliday junction recognition) [Canas 2011]
Variants in Bacillus subtilis: K56A (mutant with a putative separation-of-function phenotype, the mutant is about 5times less active than the wild type enzyme in cleavage of Holliday junctions, fails to inhibit the dATPase activity of RecA because it does not bind ssDNA) [Canas 2008]; R71A (mutant with a putative separation-of-function phenotype, fails to inhibit the dATPase activity of RecA because it does not bind ssDNA) [Canas 2008]; F81A (naturally occuring mutant, that is sensitive to DNA-damaging agents as a null recU strain, a severely impaired enzyme. The mutant poorly recognizes and distorts Holliday junctions. At high concentrations, RecUF81A binds to Holliday junctions but fails to cleave them. RecUF81A does not inhibit RecA dATPase and strand-exchange activities and it loses structural selectivity for X-shaped structures. Phenotype, detailed overview) [Canas 2011]; Y80A (naturally occuring mutant showing an an intermediate phenotype. The mutant poorly recognizes and distorts Holliday junctions, and cleaves them with low efficiency. RecUY80A does not inhibit RecA dATPase and strand-exchange activities and it loses structural selectivity for X-shaped structures. Phenotype, detailed overview) [Canas 2011]
Subunits in Bacillus subtilis: dimer (determination of structure by MIR) [McGregor 2005]; the RecU structure shows a mushroom-like appearance, with a cap and a stalk region. The RuvB interaction and the catalytic residues are located in the cap region of dimeric RecU, while the stalk region is essential not only for RecA modulation but also for Holliday junction recognition [Canas 2011]
Molecular weight in Bacillus subtilis: 24000 Da (SDS-PAGE) [Canas 2008]
Temperature optimum in Bacillus subtilis: 37 °C (assay at) [Canas 2011]
Crystal structure in Bacillus subtilis: at 17°C, hanging drop method, in solution having a mushroom-like appearance, where the cap is formed by the main beta-sheet and flanking helices, structure of RecU superimposes best with PfHjc and archaeal HJR, the next best matches to RecU are a series of type II restriction endonucleases including EcoRV and Pvull [McGregor 2005]
Cloning in Bacillus subtilis: overexpression in Escherichia coli BL21(DE3)(pLysS) and XL1-Blue [Carrasco 2005]; in Escherichia coli strain BL21(DE3)(pLysS) containing the recU overexpression plasmid pCB210 [McGregor 2005]; expressed in Escherichia coli BL21(DE3)[pLysS] cells [Canas 2008]; expressed in Escherichia coli BL21(DE3) [pLysS] cells [Suzuki 2014]
Purification in Bacillus subtilis: 99% purified, SDS-PAGE and Edman degradation [Carrasco 2005]; gel filtration on a Hi-Load (1.6 x 60 cm) Superdex 200 column, 90% purified by SDS-PAGE [McGregor 2005]
Names used in Bacillus subtilis: RecU Holliday-junction resolvase [Carrasco 2005]; RecU endonuclease [McGregor 2005]; RecU Holliday junction resolvase [McGregor 2005]; Holliday junction resolvase [Canas 2008]; RecU [Canas 2008, Suzuki 2014]; RecU resolvase [Canas 2011]; Holliday junction resolving enzyme [Suzuki 2014]

Protein in Vaccinia virus: studied in [Garcia 2000, Culyba 2007]; pox virus family [Garcia 2006]
Substrates and products in Vaccinia virus: DNA + H2O -> ? (Holliday structure HJ Jun3) [Garcia 2006]; DNA + H2O -> ? (Holliday structure HJ X12) [Garcia 2006]; DNA + H2O -> ? (Holliday structure HJ-1) [Garcia 2006]; DNA + H2O -> ? (Holliday structure HJbm4) [Garcia 2006]
Variants in Vaccinia virus: D30N (mutation eliminates catalytic activity without affecting specific DNA binding) [Garcia 2000]; D81Q (mutation eliminates catalytic activity without affecting specific DNA binding) [Garcia 2000]; D151A (mutant with amino acid active site substitution) [Culyba 2007]; D151N (mutant with amino acid active site substitution) [Culyba 2007]; D152A (mutant with amino acid active site substitution) [Culyba 2007]; D152N (mutant with amino acid active site substitution) [Culyba 2007]; D155A (mutant with amino acid active site substitution) [Culyba 2007]; D30A (mutant with amino acid active site substitution) [Culyba 2007]; D30N (mutant with amino acid active site substitution) [Culyba 2007]; E81A (mutant with amino acid active site substitution) [Culyba 2007]; E81Q (mutant with amino acid active site substitution) [Culyba 2007]; K124A (mutant with amino acid active site substitution) [Culyba 2007]; R121A (mutant with amino acid active site substitution) [Culyba 2007]
Subunits in Vaccinia virus: dimer (homodimer, 67000-158000, gel filtration, chemical cross linking, sedimentation and multi-angle light scattering) [Garcia 2006]
pH optimum in Vaccinia virus: 8 (resolvase cleavage assay) [Culyba 2007]
Temperature optimum in Vaccinia virus: 37 °C (resolvase cleavage assay) [Culyba 2007]
Cloning in Vaccinia virus: expression of wild-type and mutant enzymes D30N and E81Q [Garcia 2000]; expression of MBP-RuvC in Escherichia coli strain ER2508 [Garcia 2006]; cloned into the pDuetMxe vector for overexpression in Escherichia coli BL21DE3pLysS cells [Culyba 2007]
Purification in Vaccinia virus: affinity chromatography on amylose resin and gel filtration of MBP-A22 [Garcia 2006]; purified by dual affinity chromatography [Culyba 2007]
Application in Vaccinia virus: medicine (development of antiviral agents against poxviruses) [Culyba 2007]
Names used in Vaccinia virus: A22R protein [Garcia 2000]; HJ resolvase [Garcia 2000]; Holliday junction resolvase [Garcia 2006]; MBP-RuvC [Garcia 2006]; A22 resolvase [Culyba 2007]

References:
[Symington 1985] Symington, L.S.; Kolodner, R. Partial purification of an enzyme from Saccharomyces cerevisiae that cleaves Holliday junctions (1985), Proc. Natl. Acad. Sci. USA, 82, 7247-7251.
[White 1997a] White, M.F.; Lilley, D.M.J. Characterizaton of a holliday junction-resolving enzyme from Schizosaccharomyces pombe (1997), Mol. Cell. Biol., 17, 6465-6471.
[White 1998] White, M.F.; Lilley, D.M.J. Interaction of the resolving enzyme YDC2 with the four-way DNA junction (1998), Nucleic Acids Res., 26, 5609-5616.
[Kvaratskhelia 2000a] Kvaratskhelia, M.; White, M.F. An archaeal holliday junction resolving enzyme from Sulfolobus solfataricus exhibits unique properties (2000), J. Mol. Biol., 295, 193-202.
[White 1997b] White, M.F.; Lilley, D.M.J. A holliday junction endonuclease from fission yeast (1997), Biochem. Soc. Trans., 25, S645.
[Middleton 2003] Middleton, C.L.; Parker, J.L.; Richard, D.J.; White, M.F.; Bond, C.S. Crystallization and preliminary X-ray diffraction studies of Hje, a HolliDay junction resolving enzyme from Sulfolobus solfataricus (2003), Acta Crystallogr. Sect. D, 59, 171-173.
[Fogg 2000] Fogg, J.M.; Schofield, M.J.; Declais, A.C.; Lilley, D.M. Yeast resolving enzyme CCE1 makes sequential cleavages in DNA junctions within the lifetime of the complex (2000), Biochemistry, 39, 4082-4089.
[Ceschini 2001] Ceschini, S.; Keeley, A.; McAlister, M.S.; Oram, M.; Phelan, J.; Pearl, L.H.; Tsaneva, I.R.; Barrett, T.E. Crystal structure of the fission yeast mitochondrial Holliday junction resolvase Ydc2 (2001), EMBO J., 20, 6601-6611.
[Sigala 2003] Sigala, B.; Tsaneva, I.R. Functional dissection of the Schizosaccharomyces pombe Holliday junction resolvase Ydc2: in vivo role in mitochondrial DNA maintenance (2003), Eur. J. Biochem., 270, 2837-2847.
[Kvaratskhelia 2001] Kvaratskhelia, M.; Wardleworth, B.N.; White, M.F. Multiple Holliday junction resolving enzyme activities in the Crenarchaeota and Euryarchaeota (2001), FEBS Lett., 491, 243-246.
[Smith 2003] Smith, G.R.; Boddy, M.N.; Shanahan, P.; Russell, P. Fission yeast Mus81.Eme1 Holliday junction resolvase is required for meiotic crossing over but not for gene conversion (2003), Genetics, 165, 2289-2293.
[Komori 2000a] Komori, K.; Sakae, S.; Daiyasu, H.; Toh, H.; Morikawa, K.; Shinagawa, H.; Ishino, Y. Mutational analysis of the Pyrococcus furiosus holliday junction resolvase hjc revealed functionally important residues for dimer formation, junction DNA binding, and cleavage activities (2000), J. Biol. Chem., 275, 40385-40391.
[Nishino 2001a] Nishino, T.; Komori, K.; Ishino, Y.; Morikawa, K. Dissection of the regional roles of the archaeal Holliday junction resolvase Hjc by structural and mutational analyses (2001), J. Biol. Chem., 276, 35735-35740.
[Komori 2000b] Komori, K.; Sakae, S.; Fujikane, R.; Morikawa, K.; Shinagawa, H.; Ishino, Y. Biochemical characterization of the hjc holliday junction resolvase of Pyrococcus furiosus (2000), Nucleic Acids Res., 28, 4544-4551.
[Garcia 2000] Garcia, A.D.; Aravind, L.; Koonin, E.V.; Moss, B. Bacterial-type DNA holliday junction resolvases in eukaryotic viruses (2000), Proc. Natl. Acad. Sci. USA, 97, 8926-8931.
[Nishino 2001b] Nishino, T.; Komori, K.; Tsuchiya, D.; Ishino, Y.; Morikawa, K. Crystal structure of the archaeal holliday junction resolvase Hjc and implications for DNA recognition (2001), Structure, 9, 197-204.
[Heyer 2004] Heyer, W.D. Recombination: Holliday Junction resolution and crossover formation (2004), Curr. Biol., 14, R56-R58.
[Garcia 2006] Garcia, A.D.; Otero, J.; Lebowitz, J.; Schuck, P.; Moss, B. Quaternary structure and cleavage specificity of a poxvirus holliday junction resolvase (2006), J. Biol. Chem., 281, 11618-11626.
[Parker 2005] Parker, J.L.; White, M.F. The endonuclease Hje catalyses rapid, multiple turnover resolution of Holliday junctions (2005), J. Mol. Biol., 350, 1-6.
[Middleton 2004] Middleton, C.L.; Parker, J.L.; Richard, D.J.; White, M.F.; Bond, C.S. Substrate recognition and catalysis by the Holliday junction resolving enzyme Hje (2004), Nucleic Acids Res., 32, 5442-5451.
[Carrasco 2005] Carrasco, B.; Ayora, S.; Lurz, R.; Alonso, J.C. Bacillus subtilis RecU Holliday-junction resolvase modulates RecA activities (2005), Nucleic Acids Res., 33, 3942-3952.
[McGregor 2005] McGregor, N.; Ayora, S.; Sedelnikova, S.; Carrasco, B.; Alonso, J.C.; Thaw, P.; Rafferty, J. The structure of Bacillus subtilis RecU Holliday junction resolvase and its role in substrate selection and sequence-specific cleavage (2005), Structure, 13, 1341-1351.
[BRENDA reference 682597] BRENDA reference 682597 
[Cromie 2006] Cromie, G.A.; Hyppa, R.W.; Taylor, A.F.; Zakharyevich, K.; Hunter, N.; Smith, G.R. Single Holliday junctions are intermediates of meiotic recombination (2006), Cell, 127, 1167-1178.
[Osman 2007] Osman, F.; Whitby, M.C. Exploring the roles of Mus81-Eme1/Mms4 at perturbed replication forks (2007), DNA Repair, 6, 1004-1017.
[Culyba 2007] Culyba, M.J.; Minkah, N.; Hwang, Y.; Benhamou, O.M.; Bushman, F.D. DNA branch nuclease activity of vaccinia A22 resolvase (2007), J. Biol. Chem., 282, 34644-34652.
[Ehmsen 2008] Ehmsen, K.T.; Heyer, W.D. Saccharomyces cerevisiae Mus81-Mms4 is a catalytic, DNA structure-selective endonuclease (2008), Nucleic Acids Res., 36, 2182-2195.
[BRENDA reference 694344] BRENDA reference 694344 
[Canas 2008] Canas, C.; Carrasco, B.; Ayora, S.; Alonso, J.C. The RecU Holliday junction resolvase acts at early stages of homologous recombination (2008), Nucleic Acids Res., 36, 5242-5249.
[Blanco 2010] Blanco, M.G.; Matos, J.; Rass, U.; Ip, S.C.; West, S.C. Functional overlap between the structure-specific nucleases Yen1 and Mus81-Mms4 for DNA-damage repair in S. cerevisiae (2010), DNA Repair, 9, 394-402.
[Canas 2011] Canas, C.; Carrasco, B.; Garcia-Tirado, E.; Rafferty, J.B.; Alonso, J.C.; Ayora, S. The stalk region of the RecU resolvase is essential for Holliday junction recognition and distortion (2011), J. Mol. Biol., 410, 39-49.
[Ashton 2011] Ashton, T.M.; Mankouri, H.W.; Heidenblut, A.; McHugh, P.J.; Hickson, I.D. Pathways for Holliday junction processing during homologous recombination in Saccharomyces cerevisiae (2011), Mol. Cell. Biol., 31, 1921-1933.
[Agmon 2011] Agmon, N.; Yovel, M.; Harari, Y.; Liefshitz, B.; Kupiec, M. The role of Holliday junction resolvases in the repair of spontaneous and induced DNA damage (2011), Nucleic Acids Res., 39, 7009-7019.
[Kvaratskhelia 2000b] Kvaratskhelia, M.; White, M.F. Two Holliday junction resolving enzymes in Sulfolobus solfataricus (2000), J. Mol. Biol., 297, 923-932.
[Rass 2013] Rass, U. Resolving branched DNA intermediates with structure-specific nucleases during replication in eukaryotes (2013), Chromosoma, 122, 499-515.
[Matos 2014] Matos, J.; West, S.C. Holliday junction resolution: regulation in space and time (2014), DNA Repair, 19, 176-181.
[Mukherjee 2014] Mukherjee, S.; Wright, W.D.; Ehmsen, K.T.; Heyer, W.D. The Mus81-Mms4 structure-selective endonuclease requires nicked DNA junctions to undergo conformational changes and bend its DNA substrates for cleavage (2014), Nucleic Acids Res., 42, 6511-6522.
[Suzuki 2014] Suzuki, Y.; Endo, M.; Canas, C.; Ayora, S.; Alonso, J.C.; Sugiyama, H.; Takeyasu, K. Direct analysis of Holliday junction resolving enzyme in a DNA origami nanostructure (2014), Nucleic Acids Res., 42, 7421-7428.
[Oelmezer 2016] Oelmezer, G.; Levikova, M.; Klein, D.; Falquet, B.; Fontana, G.A.; Cejka, P.; Rass, U. Replication intermediates that escape Dna2 activity are processed by Holliday junction resolvase Yen1 (2016), Nat. Commun., 7, 13157 .